EC 4.1.3.27: anthranilate synthase (BRENDA) (part 2 of 4)
Reaction: chorismate + L-glutamine = anthranilate + pyruvate + L-glutamate
Ki in Salmonella enterica subsp. enterica serovar Typhimurium: 0.25 mM for (3-[[(5S)-6-([2-[6-(3-amino-3-oxopropyl)dibenzo[b,d]furan-4-yl]ethyl]amino)-5-[[2-(4-nitrophenyl)propanoyl]amino]-6-oxohexyl]carbamoyl]phenoxy)acetic acid (inhibition with respect to chorismate binding, pH 7.8, 25°C) [Ziebart 2010b]; 0.389 mM for [3-([(5S)-6-[(1-carbamoylcyclohexyl)amino]-5-[(3,5-dihydroxybenzoyl)amino]-6-oxohexyl]carbamoyl)phenoxy]acetic acid (inhibitor binding to the enzyme-chorismate complex, pH 7.8, 25°C) [Ziebart 2010b]; 0.49 mM for [3-([(5S)-5-[[(3-benzoylpyridin-2-yl)carbonyl]amino]-6-[(1-carbamoylcyclohexyl)amino]-6-oxohexyl]carbamoyl)phenoxy]acetic acid (inhibition with respect to chorismate binding, pH 7.8, 25°C) [Ziebart 2010b]; 0.55 mM for 3-(carboxymethoxy)benzoic acid (inhibitor binding to the enzyme-chorismate complex, pH 7.8, 25°C) [Ziebart 2010b]; 0.57 mM for [3-([(5S)-6-[(4-carbamoyl-1,1-dioxidotetrahydro-2H-thiopyran-4-yl)amino]-6-oxo-5-[(4-phenoxybenzoyl)amino]hexyl]carbamoyl)phenoxy]acetic acid (inhibition with respect to chorismate binding, pH 7.8, 25°C) [Ziebart 2010b]; 0.76 mM for (3-carbamoylphenoxy)acetic acid (inhibition with respect to chorismate binding, pH 7.8, 25°C) [Ziebart 2010b]; 1.02 mM for [3-([(5S)-6-[(4-carbamoyl-1,1-dioxidotetrahydro-2H-thiopyran-4-yl)amino]-6-oxo-5-[(4-phenoxybenzoyl)amino]hexyl]carbamoyl)phenoxy]acetic acid (inhibitor binding to the enzyme-chorismate complex, pH 7.8, 25°C) [Ziebart 2010b]; 1.081 mM for [3-([(5S)-5-[[(3-benzoylpyridin-2-yl)carbonyl]amino]-6-[(1-carbamoylcyclohexyl)amino]-6-oxohexyl]carbamoyl)phenoxy]acetic acid (inhibitor binding to the enzyme-chorismate complex, pH 7.8, 25°C) [Ziebart 2010b]; 2.6 mM for (3-carbamoylphenoxy)acetic acid (inhibitor binding to the enzyme-chorismate complex, pH 7.8, 25°C) [Ziebart 2010b]
KM in Salmonella enterica subsp. enterica serovar Typhimurium: 0.11 mM for chorismate (reaction of component I, with NH4+ as cosubstrate) [Zalkin 1968]; 24 mM for NH4+ (reaction of component I) [Zalkin 1968]; 2.5 mM for L-glutamine (wild-type, at 25°C, in 100 mM phosphate buffer, pH 7.0, with 20 mM L-glutamine and 5 mM MgCl2) [Ziebart 2010a]; 3.6 mM for L-glutamine (mutant Q147K, at 25°C, in 100 mM phosphate buffer, pH 7.0, with 20 mM L-glutamine and 5 mM MgCl2) [Ziebart 2010a]; 0.0039 mM for chorismate (saturating Mg2+, pH 7.0, 25°C) [Ziebart 2010b]
kcat in Salmonella enterica subsp. enterica serovar Typhimurium: 138 s-1 for L-glutamine (wild-type, at 25°C, in 100 mM phosphate buffer, pH 7.0, with 20 mM L-glutamine and 5 mM MgCl2) [Ziebart 2010a]; 152 s-1 for L-glutamine (mutant Q147K, at 25°C, in 100 mM phosphate buffer, pH 7.0, with 20 mM L-glutamine and 5 mM MgCl2) [Ziebart 2010a]
Specific activity in Salmonella enterica subsp. enterica serovar Typhimurium: 0.384 µmol/min/mg (activity of component I) [Zalkin 1968]
Variants in Salmonella enterica subsp. enterica serovar Typhimurium: Q147K (does not exhibit anthranilate synthase activity. Using (NH4)2SO4, 29% of the wild-type activity is restored to the mutant, with anthranilate representing 97% of all products. Employs water as a nucleophile to a small extent) [Ziebart 2010a]
Subunits in Salmonella enterica subsp. enterica serovar Typhimurium: component I has a MW of 63000 Da, gel filtration [Zalkin 1968]; multifunctional anthranilate synthetase-anthranilate 5-phosphoribosylpyrophosphate phosphoribosyltransferase [Zalkin 1971]; tetramer [Zalkin 1971, Zalkin 1973, Marcus 1974]; multifunctional enzyme anthranilate synthase/N(5'-phosphoribosyl)anthranilate synthase, EC 4.1.3.27/EC 2.4.2.18, or ASI/ASII. ASI, is encoded by the gene TrpE and catalyzes the formation of anthranilate from chorismate and NH4+ as an independent subunit and from chorismate and Gln, when complexed with ASII. ASII consists of a glutamine amidotransferase domain, TrpG, which enables the complex to utilize Gln as an NH4+ source and an N-(5'-phosphoribosyl)anthranilate synthase domain, which catalyzes the production of N-(5'-phosphoribosyl)anthranilate from anthranilate and (5-phosphoribosyl)anthranilate [Tolbert 1999]; heterotetramer (crystallographic data) [Morollo 2001]; partial complex anthranilate synthase consists of two TrpE:TrpG heterodimers [Ziebart 2010b]; heterotetramer [Plach 2015]
pH optimum in Salmonella enterica subsp. enterica serovar Typhimurium: 8.5 (NH4+-dependent activity) [Zalkin 1971]
Storage in Salmonella enterica subsp. enterica serovar Typhimurium: -80°C, 20 mM KH2PO4 buffer, 50 mM KCl, 1 mM DTT, pH 7.5 [Ziebart 2010a]
Crystal structure in Salmonella enterica subsp. enterica serovar Typhimurium: partial complex (TrpE)2(TrpG)2 [Tolbert 1999]; in complex with allosteric inhibitor L-tryptophan [Morollo 2001]
Cloning in Salmonella enterica subsp. enterica serovar Typhimurium: wild-type and mutant overexpressed in Escherichia coli cells (strain CB694) harboring the pSTC25 plasmid [Ziebart 2010a]; partial complex anthranilate synthase expressed in Escherichia coli CB694 [Ziebart 2010b]
Purification in Salmonella enterica subsp. enterica serovar Typhimurium: component I [Zalkin 1968]; L-Trp-agarose in the purification of the anthranilate synthetase complex [Marcus 1974]; wild-type and mutant purified by hydroxyapatite chromatography [Ziebart 2010a]; ammonium sulfate precipitation, ion exchange chromatography [Ziebart 2010b]
Names used in Salmonella enterica subsp. enterica serovar Typhimurium: anthranilate synthase [Ziebart 2010a, Ziebart 2010b]; TrpE [Plach 2015]

Protein in Nicotiana tabacum: two enzyme forms, one form is resistant to feedback inhibition by 0.01 mM Trp, the other form is completely inhibited by Trp at the same concentration [Brotherton 1986]; cv. Xanthi [Tsai 2005]; studied in [Inaba 2007, Barone 2009, Man 2011]; cultivar Xanthi [Barone 2008, Zhang 2015]
Natural substrates and products in Nicotiana tabacum: chorismate + L-Gln -> anthranilate + pyruvate + L-glutamate (feedback-insensitive enzyme) [Tsai 2005]; chorismate + NH4+ -> anthranilate + pyruvate + H2O (feedback-insensitive enzyme) [Tsai 2005]; chorismate + L-glutamine -> anthranilate + pyruvate + L-glutamate [Man 2011, Zhang 2015]
Substrates and products in Nicotiana tabacum: chorismate + L-Gln -> anthranilate + pyruvate + L-glutamate [Brotherton 1986, Tsai 2005, Inaba 2007, Barone 2008]; chorismate + NH4+ -> anthranilate + pyruvate + H2O [Tsai 2005]
Inhibitors (-) in Nicotiana tabacum: 4-methylindole (inhibits at 0.3 mM) [Barone 2008]; 5-Methyltryptophan (less effective inhibitor than 4-methylindole or 7-methyl-DL-tryptophan) [Barone 2008]; 7-methyl-DL-tryptophan (inhibits at 0.3 mM) [Barone 2008]; 7-methyltryptophan [Zhang 2015]; alpha-Methyltryptophan [Zhang 2015]; subunit ASA2 is insensitive to tryptophan feedback inhibition [Zhang 2015]; tryptophan (complete inhibition at 0.02 mM) [Zhang 2015]
Function in Nicotiana tabacum: physiological function (plastid transformed lines exhibit a higher level of anthranilate synthase activity that is less sensitive to tryptophan-feedback inhibition and, consequently, increases free tryptophan levels in leaves about 7fold. Overexpression of ASA2 gene does not result in any negative effects for the plants) [Barone 2009]; metabolism (the enzyme catalyzes the initial step in the pathway for both tryptophan-dependent and tryptophan-independent pathways in the biosynthesis of indole-3-acetic acid, the transfer of the alpha-amino group of glutamine to chorismate producing anthranilate) [Man 2011]
Expression in Nicotiana tabacum: up-regulated (L-glutamine induces the enzyme transcription and translation through the regulation of auxin biosynthesis) [Man 2011]
Localisation in Nicotiana tabacum: cytosol (Trp-resistant form) [Brotherton 1986]; the Trp-sensitive form is localized in particulate fraction [Brotherton 1986]; protoplast (cultured cell protoplasts) [Brotherton 1986]
Source tissue in Nicotiana tabacum: leaf [Tsai 2005, Inaba 2007, Barone 2008, Man 2011, Zhang 2015]; embryo [Inaba 2007]; seed [Inaba 2007]
Variants in Nicotiana tabacum: tobacco leaves fed with 30 mM glutamine and 2 mM chorismate produce significantly enhanced ASA alpha-subunit (ASA1) transcript and protein, approximately 175% and 90% higher than in the untransformed controls, respectively [Man 2011]
Subunits in Nicotiana tabacum: heterotetramer (2 * ? + 2 * 32000, SDS-PAGE) [Zhang 2015]
Molecular weight in Nicotiana tabacum: 150000 Da (Trp-sensitive form, gel filtration) [Brotherton 1986]; 200000 Da (Trp-resistant enzyme form, gel filtration) [Brotherton 1986]
Cloning in Nicotiana tabacum: transformation of Nicotiana tabacum with the ASA2 cDNA clone from Nicotiana tabacum driven by the CaMV 35S promoter and selected with kanamycin to obtain transformants that might be expressing ASA2 [Tsai 2005]; expressed in Glycine max [Inaba 2007]; into vector pAST-IV containing a 1671 bp long modified version of the ASA2 gene without a putative transit peptide and with an ASA2 3'-non-coding region (204 bp) as the termination sequence. Expression cassette containing Prrn-ASA2 integrated into the region between accD and ycf4 of the tobacco plastome [Barone 2009]; quantitative real-time PCR enzyme expression analysis [Man 2011]; expressed in Escherichia coli BL21(DE3) cells [Zhang 2015]
Application in Nicotiana tabacum: biotechnology (development of ASA2 as a chloroplast selective marker, which is important not only for biosafety reasons, but also for practical reason due to the scarcity of primary selective markers available) [Barone 2009]
Names used in Nicotiana tabacum: ASA2 (feedback-insensitive enzyme) [Tsai 2005]; ASA2 [Inaba 2007, Barone 2009]; ASA2 (anthranilate synthase alpha-subunit) [Barone 2008]; anthranilate synthase [Barone 2009]; ASA [Man 2011]; ASA2 (alpha subunit) [Zhang 2015]; ASB (beta subunit) [Zhang 2015]

Protein in Claviceps sp.: studied in [Schmauder 1976]; three-enzyme complex containing anthranilate synthetase, phosphoribosyl anthranilate isomerase and indole-3-glycerol phosphate synthetase [Mann 1977]
Substrates and products in Claviceps sp.: chorismate + L-Gln -> anthranilate + pyruvate + L-glutamate [Schmauder 1976, Mann 1977]; chorismate + NH4+ -> ? [Schmauder 1976]
Metals and ions in Claviceps sp.: Co2+ [Schmauder 1976]; K+ (stimulates) [Schmauder 1976]; Mg2+ (required) [Schmauder 1976]; Mg2+ (Km: 0.4 mM) [Schmauder 1976]; Mn2+ [Schmauder 1976]; Na+ (stimulates) [Schmauder 1976]; NH4+ (stimulates) [Schmauder 1976]
Activators (+) in Claviceps sp.: chanoclavine (slight activation in presence of His) [Schmauder 1976]; elymoclavine (slight activation in presence of His) [Schmauder 1976]; indoleacrylic acid (slight activation in presence of His) [Schmauder 1976]; prephenic acid (slight activation in presence of His) [Schmauder 1976]
Inhibitors (-) in Claviceps sp.: Ba2+ [Schmauder 1976]; Ca2+ [Schmauder 1976]; Fe2+ [Schmauder 1976]; Hg2+ (0.005 mM HgCl2, complete inhibition) [Schmauder 1976]; iodoacetamide [Schmauder 1976]; L-Trp [Schmauder 1976, Mann 1977]; Pb2+ [Schmauder 1976]; PCMB (0.005 mM, complete inhibition) [Schmauder 1976]; Zn2+ (1 mM, 75% inhibition) [Schmauder 1976]; elymoclavine (i.e. (6-methyl-8,9-didehydroergolin-8yl)methanol) [Mann 1977]
KM in Claviceps sp.: 0.04 mM for chorismate [Schmauder 1976]; 4 mM for Gln [Schmauder 1976]; 8-9 mM for NH4+ [Schmauder 1976]; 0.009 mM for chorismate [Mann 1977]; 10 mM for Gln [Mann 1977]
Specific activity in Claviceps sp.: 0.585 µmol/min/mg [Mann 1977]
Source tissue in Claviceps sp.: mycelium [Mann 1977]
Molecular weight in Claviceps sp.: 200000 Da (three-enzyme complex containing anthranilate synthetase, phosphoribosyl anthranilate isomerase and indole-3-glycerol phosphate synthetase, sucrose density gradient centrifugation) [Mann 1977]; 400000 Da (three-enzyme complex containing anthranilate synthetase, phosphoribosyl anthranilate isomerase and indole-3-glycerol phosphate synthetase, gel filtration) [Mann 1977]
pH optimum in Claviceps sp.: 7.8 (Gln-dependent activity) [Schmauder 1976]; 8.6 (NH4+-dependent activity) [Schmauder 1976]
Stability in Claviceps sp.: anthranilate synthetase activity of the enzyme complex is quite unstable unless Gln, MgCl2, Tris and glycerol are included in the extraction buffer [Mann 1977]
Purification in Claviceps sp.: partial [Schmauder 1976, Mann 1977]

Protein in Mycobacterium tuberculosis: trpE (P9WFX3) [Lin 2009]; trpE (P9WFX2) [Bashiri 2015]
Natural substrates and products in Mycobacterium tuberculosis: chorismate + ammonia -> anthranilate + pyruvate + H2O [Lin 2009]; chorismate + L-glutamine -> anthranilate + pyruvate + L-glutamate [Lin 2009, Bashiri 2015]
Metals and ions in Mycobacterium tuberculosis: Mg2+ [Lin 2009]
Inhibitors (-) in Mycobacterium tuberculosis: L-tryptophan [Lin 2009]; 3-(1-carboxyethoxy)-4,5-dihydroxybenzoate [Bashiri 2015]; 3-[(1-carboxylatoethenyl)oxy]-2-hydroxybenzoate [Bashiri 2015]; 3-[(1-carboxylatoethenyl)oxy]benzoate [Bashiri 2015]; 3-[(2-carboxyprop-2-en-1-yl)oxy]-4,5-dihydroxybenzoate [Bashiri 2015]; 3-[[(1E)-1-carboxylatobut-1-en-1-yl]oxy]-2-hydroxybenzoate [Bashiri 2015]; 3-[[(1E)-1-carboxylatoprop-1-en-1-yl]oxy]-2-hydroxybenzoate [Bashiri 2015]; 3-[[(E)-1-carboxylato-2-phenylethenyl]oxy]-2-hydroxybenzoate [Bashiri 2015]; tryptophan (allosteric inhibition) [Bashiri 2015]
IC50 in Mycobacterium tuberculosis: 0.0063 mM for tryptophan (at pH 8.0 and 25°C) [Bashiri 2015]
KM in Mycobacterium tuberculosis: 0.015 mM for chorismate (at pH 8.0 and 25°C) [Bashiri 2015]
kcat in Mycobacterium tuberculosis: 0.26 s-1 for chorismate (at pH 8.0 and 25°C) [Bashiri 2015]
Specific activity in Mycobacterium tuberculosis: 2.16 µmol/min/mg (crude supernatant) [Lin 2009]; 4.44 µmol/min/mg (purification step Ni-NTA column) [Lin 2009]; 5.2 µmol/min/mg (after concentration step) [Lin 2009]
Subunits in Mycobacterium tuberculosis: x * 54000, SDS-PAGE [Bashiri 2015]
Molecular weight in Mycobacterium tuberculosis: 62300 Da (recombinant fusion protein, determined by SDS-PAGE) [Lin 2009]; 62350 Da (determined by mass spectrometry) [Lin 2009]; 62370 Da (calculated) [Lin 2009]
pH optimum in Mycobacterium tuberculosis: 9 (activity assay) [Lin 2009]
pH range in Mycobacterium tuberculosis: 7-10 (pH 7 20% relative activity, pH 10 60% relative activity) [Lin 2009]
Temperature optimum in Mycobacterium tuberculosis: 30 °C (activity assay) [Lin 2009]
Temperature range in Mycobacterium tuberculosis: 30-37 °C (incubation at temperatures higher than 37°C results in a significant reduction of activity) [Lin 2009]
Crystal structure in Mycobacterium tuberculosis: sitting drop vapor diffusion method, using 150 mM trisodium citrate pH 5.5, 0.75-1.5 M ammonium sulfate, 0.25-0.5 M lithium sulfate [Bashiri 2015]
Cloning in Mycobacterium tuberculosis: into the vector pET30a for expression in Escherichia coli BL21DE3 cells [Lin 2009]; expressed in Escherichia coli BL21(DE3) cells [Bashiri 2015]
Purification in Mycobacterium tuberculosis: using Ni-NTA His-binding resin, the 6xHis-tag is removed by digestion with enterokinase [Lin 2009]; Ni-NTA column chromatography and Superdex 200 gel filtration [Bashiri 2015]
Application in Mycobacterium tuberculosis: medicine (TrpE is a promising target for the design of novel anti-tuberculosis drugs) [Lin 2009]
Names used in Mycobacterium tuberculosis: anthranilate synthase component I [Lin 2009]; TrpE [Lin 2009, Bashiri 2015]; AS-I [Bashiri 2015]

Protein in Ruta graveolens: studied in [Bohlmann 1995]; a high rutacridone producing cell line R-20 and low rutacrinone producing cell line R-15 [Hertel 1991]
Substrates and products in Ruta graveolens: chorismate + L-Gln -> anthranilate + pyruvate + L-glutamate [Bohlmann 1995, Hertel 1991]; subunit ASalpha requires an ASbeta-subunit for Gln-dependent activity [Bohlmann 1995]
Metals and ions in Ruta graveolens: Co2+ (at 1-5 mM) [Hertel 1991]; Fe2+ (1 mM, can partially replace Mg2+ in activation) [Hertel 1991]; Mg2+ [Hertel 1991]
Inhibitors (-) in Ruta graveolens: Ba2+ [Hertel 1991]; Co2+ (10 mM, 67% inhibition of enzyme from cell line R-15, 33% inhibition of enzyme from cell line R-20) [Hertel 1991]; Cu2+ [Hertel 1991]; Hg2+ (1 mM HgCl2, 94.1% inhibition) [Hertel 1991]; L-Trp (competitive with respect to chorismate) [Hertel 1991]; MnCl2 [Hertel 1991]; Pb2+ [Hertel 1991]; PCMB (1 mM, 88.6% inhibition) [Hertel 1991]; Zn2+ [Hertel 1991]
KM in Ruta graveolens: 0.18 mM for Gln (cell line R-15) [Hertel 1991]; 0.22 mM for chorismate (cell line R-20) [Hertel 1991]; 0.25 mM for Gln (cell line R-20) [Hertel 1991]; 0.28 mM for chorismate (cell line R-15) [Hertel 1991]
Localisation in Ruta graveolens: plastid (subunit Asalpha is synthesized as a cytosolic precursor, the active subunit is localized in the stroma of plastids) [Bohlmann 1995]; protoplast [Bohlmann 1995]
Source tissue in Ruta graveolens: shoot [Bohlmann 1995]
Subunits in Ruta graveolens: x * 60000-65000 + x + 60000-65000, Asalpha-subunit and Asbeta-subunit are of a similar MW [Bohlmann 1995]
Molecular weight in Ruta graveolens: 220000 Da (gel filtration) [Hertel 1991]
Temperature optimum in Ruta graveolens: 37-40 °C [Hertel 1991]
Temperature range in Ruta graveolens: 25-45 °C (25°C: about 70% of maximal activity, 45°C: about 85% of maximal activity) [Hertel 1991]
Thermal stability in Ruta graveolens: 35 °C (5 min, about 25% loss of activity) [Hertel 1991]; 40 °C (5 min, about 50% loss of activity) [Hertel 1991]; 45 °C (5 min, about 80% loss of activity) [Hertel 1991]; 50 °C (5 min, about 90% loss of activity) [Hertel 1991]
Storage in Ruta graveolens: -20°C, unstable [Hertel 1991]
Cloning in Ruta graveolens: expression in Escherichia coli [Bohlmann 1995]
Purification in Ruta graveolens: partial, from a high rutacridone producing cell line R-20 and from a low rutacrinone producing cell line R-15 [Hertel 1991]

Protein in Escherichia coli: studied in [Baker 1966, Zalkin 1973, Kozlowski 1995, Gallagher 2001, Kuepper 2015]; strain with a mutant anthranilate synthase Pro21Gln that is insensitive to feedback inhibition by Trp [Kwak 1999]; W3110 trpD9923 [Balderas-Hernandez 2009]; gene trpED [Zhao 2011]
Reaction and mechanism in Escherichia coli: chorismate + L-glutamine = anthranilate + pyruvate + L-glutamate (sequential mechanism) [Baker 1966]
Natural substrates and products in Escherichia coli: enzyme of the shikimic acid pathway [Kozlowski 1995]; first enzyme in the branch pathway in Trp biosynthesis [Kwak 1999]; chorismate + L-glutamine -> anthranilate + pyruvate + L-glutamate [Kuepper 2015]
Substrates and products in Escherichia coli: chorismate + L-Gln -> anthranilate + pyruvate + L-glutamate [Baker 1966, Zalkin 1973, Kozlowski 1995, Kwak 1999]; chorismate + L-glutamine -> anthranilate + pyruvate + L-glutamate [Balderas-Hernandez 2009]
Inhibitors (-) in Escherichia coli: L-Trp [Baker 1966]; (4R,5S,6S)-4-amino-5-[(1-carboxyethenyl)oxy]-6-hydroxycyclohex-1-enecarboxylate [Kozlowski 1995]; (4R,5S,6S)-5-[(1-carboxyethenyl)oxy]-4,6-dihydroxycyclohex-1-enecarboxylate [Kozlowski 1995]; (4S,5R,6R)-4-hydroxy-5-[(1-carboxyethenyl)oxy]-6-aminocyclohex-1-enecarboxylic acid [Kozlowski 1995]; L-Trp (strain with a anthanilate synthase that is insensitive to feedback inhibition by Trp, the 61st nucleotide, C to A substitution, that changes Pro21 to Ser is the cause of the desensitization to feedback inhibition by Trp) [Kwak 1999]; anthranilate (i.e. ortho-aminobenzoate) [Kuepper 2015]
KM in Escherichia coli: 0.0012 mM for chorismate [Baker 1966]; 0.36 mM for glutamine [Baker 1966]
Specific activity in Escherichia coli: 2.6 µmol/min/mg [Baker 1966]
Function in Escherichia coli: malfunction (mutation in strain trpD9923 (mutant in the tryptophan operon) results in the synthesis of a truncated anthranilate synthase component II protein, retaining the full glutamine amidotransferase domain and only seven of the 333 amino acid residues of the anthranilate phosphoribosyl transferase domain. Mutation in the trpD gene causes the loss of anthranilate phosphoribosyl transferase activity, but maintains anthranilate synthase activity, thus causing anthranilate accumulation) [Balderas-Hernandez 2009]
Variants in Escherichia coli: P21S (insensitive to feedback inhibition by Trp) [Kwak 1999]; construction of an L-tryptophan overproducing Escherichia coli strain from strain JM109 by defined genetic modification methodology via elimination of feedback inhibitions of 3-deoxy-D-arabinoheptulosonate 7-phosphate synthase (AroF) and anthranilate synthase by site-directed mutagenesis. Expression of deregulated AroF and TrpED is achieved by using a temperature-inducible expression plasmid pSV. Transcriptional regulation of trp repressor is removed by deleting trpR. The pathway for L-Trp degradation is removed by deleting tnaA. L-Phenylalanine and L-tyrosine biosynthesis pathways that compete with L-tryptophan biosynthesis are blocked by deleting their critical genes, pheA and tyrA. L-Phe, L-Tyr, and L-Trp accumulate in the culture medium, phenotype, overview [Zhao 2011]
Subunits in Escherichia coli: monomer (crystallographic data) [Gallagher 2001]
Crystal structure in Escherichia coli: in complex with its product 4-hydroxybenzoate [Gallagher 2001]
Cloning in Escherichia coli: mutant anthanilate synthase Pro21Ser that is insensitive to feedback inhibition by Trp [Kwak 1999]; gene trpED [Zhao 2011]; expressed in Pseudomonas putida strain KT2440 [Kuepper 2015]
Purification in Escherichia coli: partial [Baker 1966]
Application in Escherichia coli: biotechnology (development of a microbial system for the environmentally-compatible synthesis of anthranilate generated by metabolic engineering of trpD gene from strain W3110 trpD9923) [Balderas-Hernandez 2009]
Names used in Escherichia coli: anthranilate synthase [Balderas-Hernandez 2009]; TrpED [Balderas-Hernandez 2009, Zhao 2011]; ANTA synthase [Zhao 2011]; TrpE [Kuepper 2015]

Protein in Catharanthus roseus: monofunctional enzyme [Poulsen 1993]; line ASA-1; line ASAB-1 [Peebles 2006]; asa (Q9AW95) [Peebles 2008]
Natural substrates and products in Catharanthus roseus: chorismate + L-glutamine -> anthranilate + pyruvate + L-glutamate [Peebles 2008]
Substrates and products in Catharanthus roseus: chorismate + L-Gln -> anthranilate + pyruvate + L-glutamate [Poulsen 1993]; chorismate + NH4+ -> ? [Poulsen 1993]
Metals and ions in Catharanthus roseus: Mg2+ (Km for MgCl2: 0.26 mM) [Poulsen 1993]
Inhibitors (-) in Catharanthus roseus: L-Trp [Poulsen 1993]; tryptamine [Poulsen 1993]
KM in Catharanthus roseus: 0.067 mM for chorismate [Poulsen 1993]; 0.37 mM for Gln [Poulsen 1993]
Specific activity in Catharanthus roseus: 0.00077 µmol/min/mg (original activity, un-induced state) [Peebles 2008]; 0.0017 µmol/min/mg (original activity, induced state) [Peebles 2008]; 0.0022 µmol/min/mg (activity after 5 years, un-induced state) [Peebles 2008]; 0.0262 µmol/min/mg (activity after 5 years, induced state) [Peebles 2008]
Localisation in Catharanthus roseus: protoplast [Poulsen 1993]
Source tissue in Catharanthus roseus: hair root [Peebles 2006]; hairy root culture [Peebles 2008]
Subunits in Catharanthus roseus: tetramer (2 * 25500 + 2 * 67000, SDS-PAGE) [Poulsen 1993]
Molecular weight in Catharanthus roseus: 25500 Da (2 * 25500 + 2 * 67000, SDS-PAGE) [Poulsen 1993]; 67000 Da (2 * 25500 + 2 * 67000, SDS-PAGE) [Poulsen 1993]; 143000 Da (gel filtration) [Poulsen 1993]
pH optimum in Catharanthus roseus: 7.5-8.3 (Gln-dependent activity) [Poulsen 1993]; 8 (anthranilate synthase enzyme assay) [Peebles 2008]
Temperature optimum in Catharanthus roseus: 30 °C (anthranilate synthase enzyme assay) [Peebles 2008]
Names used in Catharanthus roseus: ASalpha (subunit) [Peebles 2006]; ASalphabeta (subunit) [Peebles 2006]; anthranilate synthase [Peebles 2008]; ASalphabeta-1 [Peebles 2008]

Protein in Archaeoglobus fulgidus: studied in [Byrnes 2004]
Substrates and products in Archaeoglobus fulgidus: chorismate + L-Gln -> anthranilate + pyruvate + L-glutamate [Byrnes 2004]; chorismate + NH4+ -> anthranilate + pyruvate + H2O [Byrnes 2004]
Inhibitors (-) in Archaeoglobus fulgidus: L-Trp (competitive with respect to chorismate) [Byrnes 2004]
Ki in Archaeoglobus fulgidus: 0.00028 mM for L-Trp (pH 8.0, 60°C, without glycerol and KCl) [Byrnes 2004]; 0.00031 mM for L-Trp (pH 8.0, 60°C, with 25% glycerol and 2 M KCl) [Byrnes 2004]
KM in Archaeoglobus fulgidus: 0.0123 mM for chorismate (pH 8.0, 60°C, without glycerol and KCl) [Byrnes 2004]; 0.084 mM for chorismate (pH 8.0, 60°C, with 25% glycerol and 2 M KCl) [Byrnes 2004]; 5.7 mM for NH4+ (pH 8.0, 60°C, without glycerol and KCl) [Byrnes 2004]; 6.2 mM for L-Gln (pH 8.0, 60°C, without glycerol and KCl) [Byrnes 2004]; 7 mM for L-Gln (pH 8.0, 60°C, with 25% glycerol and 2 M KCl) [Byrnes 2004]; 7.3 mM for NH4+ (pH 8.0, 60°C, with 25% glycerol and 2 M KCl) [Byrnes 2004]
kcat in Archaeoglobus fulgidus: 0.25 s-1 for chorismate (pH 8.0, 60°C, with or without 2 M KCl and 25% glycerol) [Byrnes 2004]; 0.25 s-1 for L-Gln (pH 8.0, 60°C, with or without 2 M KCl and 25% glycerol) [Byrnes 2004]
Subunits in Archaeoglobus fulgidus: tetramer (alpha2beta2, 2 * 18000 + 2 * 50000, SDS-PAGE) [Byrnes 2004]
Molecular weight in Archaeoglobus fulgidus: 18000 Da (alpha2beta2, 2 * 18000 + 2 * 50000, SDS-PAGE) [Byrnes 2004]; 50000 Da (alpha2beta2, 2 * 18000 + 2 * 50000, SDS-PAGE) [Byrnes 2004]; 150000 Da (gel filtration) [Byrnes 2004]
pH optimum in Archaeoglobus fulgidus: 8 (NH4+-dependent reaction, with 25% glycerol and 2 M KCl) [Byrnes 2004]; 8.1 (L-Gln-dependent reaction, with 25% glycerol and 2 M KCl) [Byrnes 2004]; 8.7 (NH4+-dependent reaction, without glycerol and KCl) [Byrnes 2004]; 8.8 (L-Gln+-dependent reaction, without glycerol and KCl) [Byrnes 2004]
Thermal stability in Archaeoglobus fulgidus: 75 °C (half-life in presence of 25% glycerol without KCl: 4.6 min, in 25% glycerol with 2 M KCl activity is constant for over 4 h after initial drop in activity to 83%) [Byrnes 2004]; 80 °C (half-life in presence of 25% glycerol without KCl: 1.2 min, half-life in presence of 25% glycerol and 2 M KCl: 200 min) [Byrnes 2004]; 85 °C (half-life in presence of 25% glycerol without KCl: 0.9 min, half-life in presence of 25% glycerol and 2 M KCl: 50 min) [Byrnes 2004]; 90 °C (half-life in presence of 25% glycerol and 2 M KCl: 12 min) [Byrnes 2004]; 95 °C (half-life in presence of 25% glycerol and 2 M KCl: 4.1 min) [Byrnes 2004]
Storage in Archaeoglobus fulgidus: -20°C, in a 1:1 mixture of glycerol, 50 mM tricine, pH 7.5,1 mM DTT, 0.1 mM EDTA, additional protein bands appear upon storage, after an initial 10 15% drop in activity, little or no loss of enzyme activity is observed over a period of several weeks [Byrnes 2004]
Cloning in Archaeoglobus fulgidus: expression in Escherichia coli [Byrnes 2004]

References:
[Baker 1966] Baker, T.I.; Crawford, I.P. Anthranilate synthetase. Partial purification and some kinetic studies on the enzyme from Escherichia coli (1966), J. Biol. Chem., 241, 5577-5584.
[Zalkin 1968] Zalkin, H.; Kling, D. Anthranilate synthetase. Purification and properties of component I from Salmonella typhimurium (1968), Biochemistry, 7, 3566-3573.
[Zalkin 1971] Zalkin, H.; Hwang, L.H. Anthranilate synthetase from Serratia marcescens (1971), J. Biol. Chem., 246, 6899-6907.
[Zalkin 1973] Zalkin, H. Anthranilate synthetase (1973), Adv. Enzymol. Relat. Areas Mol. Biol., 38, 1-39.
[Marcus 1974] Marcus, S.L. L-Tryptophan-agarose in the purification of an anthranilate synthetase complex (1974), Methods Enzymol., 34B, 389-394.
[Schmauder 1976] Schmauder, H.P.; Gr๖ger, D. Zur Charakterisierung der Anthranilat-Synthetase bei Claviceps (1976), Biochem. Physiol. Pflanz., 169, 471-486.
[Mann 1977] Mann, D.F.; Floss, H.G. Purification and properties of anthranilate synthetase from the ergot fungus, Claviceps spec., strain SD 58 (1977), Lloydia, 40, 136-145.
[Brotherton 1986] Brotherton, J.E.; Hauptmann, R.M.; Widholm, J.M. Anthranilate synthase forms in plants and cultured cells of Nicotiana tabacum L. (1986), Planta, 168, 214-221.
[Tolbert 1999] Tolbert, W.D.; Chatterji, S.; Bauerle, R.; Kretsinger, R. Crystallization and preliminary crystallographic studies of the anthranilate synthase partial complex from Salmonella typhimurium (1999), Acta Crystallogr. Sect. D, 55, 305-306.
[Poulsen 1993] Poulsen, C.; Bongaerts, R.J.M.; Verpoorte, R. Purification and characterization of anthranilate synthase from Catharanthus roseus (1993), Eur. J. Biochem., 212, 431-440.
[Kozlowski 1995] Kozlowski, M.C.; Tom, N.J.; Seto, C.T.; Sefler, A.M.; Bartlett, P.A. Chorismate-utilizing enzymes isochorismate synthase, anthranilate synthase, and p-aminobenzoate synthase: mechanistic insight through inhibitor design (1995), J. Am. Chem. Soc., 117, 2128-2140.
[Bohlmann 1995] Bohlmann, J.; DeLuca, V.; Eilert, U.; Martin, W. Purification and cDNA cloning of anthranilate synthase from Ruta graveolens: modes of expression and properties of native and recombinant enzymes (1995), Plant J., 7, 491-501.
[Kwak 1999] Kwak, J.H.; Hong, K.W.; Lee, S.H.; Hong, J.H.; Lee, S.Y. Identification of amino acid residues involved in feedback inhibition of the anthranilate synthase in Escherichia coli (1999), J. Biochem. Mol. Biol., 32, 20-24.
[Hertel 1991] Hertel, S.C.; Hieke, M.; Gröger, D. Anthranilate synthase from Ruta graveolens: partial purification and properties (1991), Biochem. Physiol. Pflanz., 187, 121-129.
[Morollo 2001] Morollo, A.A.; Eck, M.J. Structure of the cooperative allosteric anthranilate synthase from Salmonella typhimurium (2001), Nat. Struct. Biol., 8, 243-247.
[Gallagher 2001] Gallagher, D.T.; Mayhew, M.; Holden, M.J.; Howard, A.; Kim, K.J.; Vilker, V.L. The crystal structure of chorismate lyase shows a new fold and a tightly retained product (2001), Proteins, 44, 304-311.
[Byrnes 2004] Byrnes, W.M.; Vilker, V.L. Extrinsic factors potassium chloride and glycerol induce thermostability in recombinant anthranilate synthase from Archaeoglobus fulgidus (2004), Extremophiles, 8, 455-462.
[Tsai 2005] Tsai, F.Y.; Brotherton, J.E.; Widholm, J.M. Overexpression of the feedback-insensitive anthranilate synthase gene in tobacco causes tryptophan accumulation (2005), Plant Cell Rep., 23, 548-556.
[Peebles 2006] Peebles, C.A.; Hong, S.; Gibson, S.I.; Shanks, J.V.; San, K. Effects of terpenoid precursor feeding on Catharanthus roseus hairy roots over-expressing the alpha or the alpha and beta subunits of anthranilate synthase (2006), Biotechnol. Bioeng., 93, 534-540.
[Inaba 2007] Inaba, Y.; Brotherton, J.E.; Ulanov, A.; Widholm, J.M. Expression of a feedback insensitive anthranilate synthase gene from tobacco increases free tryptophan in soybean plants (2007), Plant Cell Rep., 26, 1763-1771.
[Barone 2008] Barone, P.; Widholm, J.M. Use of 4-methylindole or 7-methyl-DL-tryptophan in a transformant selection system based on the feedback-insensitive anthranilate synthase alpha-subunit of tobacco (ASA2) (2008), Plant Cell Rep., 27, 509-517.
[Peebles 2008] Peebles, C.A.; Sander, G.W.; Li, M.; Shanks, J.V.; San, K.Y. Five year maintenance of the inducible expression of anthranilate synthase in Catharanthus roseus hairy roots (2008), Biotechnol. Bioeng., 102, 1521-1525.
[Lin 2009] Lin, X.; Xu, S.; Yang, Y.; Wu, J.; Wang, H.; Shen, H.; Wang, H. Purification and characterization of anthranilate synthase component I (TrpE) from Mycobacterium tuberculosis H37Rv (2009), Protein Expr. Purif., 64, 8-15.
[Ziebart 2010a] Ziebart, K.T.; Toney, M.D. Nucleophile specificity in anthranilate synthase, aminodeoxychorismate synthase, isochorismate synthase, and salicylate synthase (2010), Biochemistry, 49, 2851-2859.
[Barone 2009] Barone, P.; Zhang, X.H.; Widholm, J.M. Tobacco plastid transformation using the feedback-insensitive anthranilate synthase [alpha]-subunit of tobacco (ASA2) as a new selectable marker (2009), J. Exp. Bot., 60, 3195-3202.
[Balderas-Hernandez 2009] Balderas-Hernandez, V.E.; Sabido-Ramos, A.; Silva, P.; Cabrera-Valladares, N.; Hernandez-Chavez, G.; Baez-Viveros, J.L.; Martinez, A.; Bolivar, F.; Gosset, G. Metabolic engineering for improving anthranilate synthesis from glucose in Escherichia coli (2009), Microb. Cell Fact., 8, 19.
[Ziebart 2010b] Ziebart, K.T.; Dixon, S.M.; Avila, B.; El-Badri, M.H.; Guggenheim, K.G.; Kurth, M.J.; Toney, M.D. Targeting multiple chorismate-utilizing enzymes with a single inhibitor: validation of a three-stage design (2010), J. Med. Chem., 53, 3718-3729.
[Man 2011] Man, H.; Pollmann, S.; Weiler, E.W.; Kirby, E.G. Increased glutamine in leaves of poplar transgenic with pine GS1a caused greater anthranilate synthetase alpha-subunit (ASA1) transcript and protein abundances: an auxin-related mechanism for enhanced growth in GS transgenics? (2011), J. Exp. Bot., 62, 4423-4431.
[Zhao 2011] Zhao, Z.J.; Zou, C.; Zhu, Y.X.; Dai, J.; Chen, S.; Wu, D.; Wu, J.; Chen, J. Development of L-tryptophan production strains by defined genetic modification in Escherichia coli (2011), J. Ind. Microbiol. Biotechnol., 38, 1921-1929.
[Bashiri 2015] Bashiri, G.; Johnston, J.M.; Evans, G.L.; Bulloch, E.M.; Goldstone, D.C.; Jirgis, E.N.; Kleinboelting, S.; Castell, A.; Ramsay, R.J.; Manos-Turvey, A.; Payne, R.J.; Lott, J.S.; Baker, E.N. Structure and inhibition of subunit I of the anthranilate synthase complex of Mycobacterium tuberculosis and expression of the active complex (2015), Acta Crystallogr. Sect. D, 71, 2297-2308 .
[Plach 2015] Plach, M.G.; Loeffler, P.; Merkl, R.; Sterner, R. Conversion of anthranilate synthase into isochorismate synthase implications for the evolution of chorismate-utilizing enzymes (2015), Angew. Chem. Int. Ed. Engl., 54, 11270-11274 .
[Kuepper 2015] Kuepper, J.; Dickler, J.; Biggel, M.; Behnken, S.; Jaeger, G.; Wierckx, N.; Blank, L.M. Metabolic engineering of Pseudomonas putida KT2440 to produce anthranilate from glucose (2015), Front. Microbiol., 6, 1310 .
[Zhang 2015] Zhang, X.; Brotherton, J.; Widholm, J. Co-expression of the tobacco anthranilate synthase beta subunit with its feedback-insensitive alpha subunit as a selectable marker that also markedly increases the free tryptophan content (2015), In Vitro Cell. Dev. Biol. Plant, 51, 564-570 .